PHF14
Organism: Homo sapiens
Identifier: O94880
Protein name: PHD finger protein 14

Regulation collected from pathway and interaction resources:
ATM (Serine-protein kinase ATM) acts on PHF14 [SPIKE; PMID 17525332]
ATR (Serine/threonine-protein kinase ATR) acts on PHF14 [HPRD, PhosphoSite, SPIKE, iPTMnet; PMID 18077418]
TP73 (Tumor protein p73) regulates transcription of PHF14 [HTRIdb; PMID 21245298]
Phosphorylation at Ser294 by ATR [HPRD, PhosphoSite]

Intercellular roles and location: intracellular
NetPath pathways: Thymic stromal lymphopoietin (TSLP)